Organism: Pseudomonas aeruginosa PAO1
Source: PAMDB

Reactions of these enzymes among the pathway's metabolites
1. Fructose 6-phosphate + Phosphate => Fructose 1,6-bisphosphate + Water; enzyme: Fructose-1,6-bisphosphatase class 1 (fbp)
2. D-Ribose-5-phosphate <=> D-Ribulose 5-phosphate; enzyme: Ribose-5-phosphate isomerase A (rpiA)

Proteins
1-phosphofructokinase (fruK, PA3561); 2-keto-3-deoxy-L-rhamnonate aldolase (rhmA, PA4128); Fructose-1,6-bisphosphatase class 1 (fbp, PA5110); GDP-mannose 4,6-dehydratase (gmd, PA5453); Galactitol-specific phosphotransferase enzyme IIA component (gatA, PA4483); Galactitol-specific phosphotransferase enzyme IIB component (gatB, PA4484); Mannitol-1-phosphate 5-dehydrogenase (mtlD, PA2342); Mannose-1-phosphate guanylyltransferase (manC, PA3551); PTS system N-acetylglucosamine-specific EIICBA component (nagE, PA3761); PTS system fructose-specific EIIBC component (fruA, PA3560); Ribose-5-phosphate isomerase A (rpiA, PA0330); Triosephosphate isomerase (tpiA, PA4748)

Metabolites
(S)-Lactaldehyde; 2-Dehydro-3-deoxy-L-rhamnonate; ADP; Adenosine triphosphate; D-Fructose; D-Glyceraldehyde 3-phosphate; D-Lactaldehyde; D-Mannose 1-phosphate; D-Ribose-5-phosphate; D-Ribulose 5-phosphate; Dihydroxyacetone phosphate; Fructose 1,6-bisphosphate; Fructose 1-phosphate; Fructose 6-phosphate; GDP-4-Dehydro-6-L-deoxygalactose; GDP-4-Dehydro-6-deoxy-D-mannose; Guanosine diphosphate mannose; Hydrogen ion; Lactaldehyde; Mannitol 1-phosphate; NAD; NADH; NADP; NADPH; Phosphate; Pyruvic acid; Sorbitol-6-phosphate; Ubiquinol-8; Water; alpha-D-Glucose; beta-D-Fructose 1,6-bisphosphate; beta-D-Fructose 6-phosphate

Pathway: Fructose and mannose metabolism (pae00051)